A drug

## Properties
- Formula: C33H38N2O8
- Exact mass: 590.2628
- Mol weight: 590.66

## Efficacy
- Antihypertensive

Name of this drug: Rescimetol (JAN/INN)
KEGG drug D01894

## Cross-references
- CAS: 73573-42-9
- PubChem: 7848956
- ChEBI: 32093
- LigandBox: D01894
- NIKKAJI: J12.664K
